Relations of Homo sapiens DDA1 in Comparative Toxicogenomics Database, through Pathway Commons
Pathway Commons computed the links between genes from records about chemicals. Many just mean that two genes share a chemical or a treatment in the cited papers.

DDA1 has its expression controlled by INS [PMID 28628672]; NOG [PMID 27188386]; PPARA [PMID 19710929].
DDA1 is affected by 3-isobutyl-1-methyl-7H-xanthine [PMID 28628672]; 4,4'-sulfonyldiphenol [PMID 28628672]; FR900359 [PMID 37730182]; Lactic Acid [PMID 30851411]; N(alpha)-methyl-L-tryptophan [PMID 31054353]; Resveratrol [PMID 23557933]; aristolochic acid A [PMID 33212167]; atrazine [PMID 22378314]; benzo[a]pyrene [PMID 19770486, 21632981]; bisphenol A [PMID 31601247]; copper(II) sulfate [PMID 19549813]; dexamethasone [PMID 28628672]; diazinon [PMID 22964155]; dorsomorphin [PMID 27188386]; doxorubicin [PMID 29803840]; indometacin [PMID 28628672]; methotrexate [PMID 24449571]; phenylmercury acetate [PMID 26272509, 27188386]; pirinixic acid [PMID 19710929]; temozolomide [PMID 31758290]; valproic acid [PMID 23179753, 29154799].